Pathway figure: Dietary Polyphenols as Therapeutic Intervention for Alzheimer’s Disease: A Mechanistic Insight
Paper: Dietary Polyphenols as Therapeutic Intervention for Alzheimer’s Disease: A Mechanistic Insight. Syed Nasir Abbas Bukhari. Antioxidants (Basel). 2022 Mar;11(3):554. PMC8945272, F4
Candidate Mus musculus genes, from OCR of the figure and alias matching: oh, Keap1, 106821731

Caption: Dietary Polyphenols’ Anti-Oxidative Mechanism. Mostly dietary polyphenols’ basic mechanism of action involves their role as antioxidant which can be achieved by modulating NRF2-KEAP1 antioxidant response pathway or through modulation of antioxidant enzyme, such as SOD (Superoxide Dismutase), Catalase and Glutathione peroxidase.
